One subsystem of Chang2010_Reduced_Kidney_FBA (BioModels MODEL1011080004), a genome-scale metabolic model of Homo sapiens: 4 reactions and 2 genes.

1. sphingolipidlongchainbasekinase(sphinganine), EC 2.7.1.91
   ATP + Sphinganine → ADP + H+ + Sphinganine 1-phosphate  (cytoplasm)
   Genes: SPHK2

2. sphingoidbase-phosphatephosphatase(sphinganine1-phosphatase),endoplasmicreticulum, EC 3.1.3, 3.1.3.-, 3.1.3.4
   H2O + Sphinganine 1-phosphate → Phosphate + Sphinganine  (endoplasmic_reticulum)
   Genes: SGPP1

3. sphingosinekinase2, EC 2.7.1.91
   ATP + Sphingosine → ADP + H+ + Sphingosine 1-phosphate  (cytoplasm)
   Genes: SPHK2

4. sphingoidbase-phosphatephosphatase(sphinganine1-phosphatase),endoplasmicreticulum, EC 3.1.3.4
   H2O + Sphingosine 1-phosphate → Phosphate + Sphingosine  (endoplasmic_reticulum)
   Genes: SGPP1

Subsystem: Sphingolipid Metabolism